Lymphocyte antigen 86 (gene LY86, UniProt O95711, HMDBP13761); also called Ly-86, Protein MD-1

Organism: Homo sapiens
Specific function: May cooperate with CD180 and TLR4 to mediate the innate immune response to bacterial lipopolysaccharide (LPS) and cytokine production. Important for efficient CD180 cell surface expression (By similarity).

Associated metabolites
Lipopolysaccharide

Gene Ontology
Biological process: positive regulation of lipopolysaccharide-mediated signaling pathway; innate immune response; inflammatory response
Cellular component: extracellular space

References
PMID 14574404, PMID 15489334, PMID 15340161, PMID 9763566, PMID 10079183, PMID 21959264